# PXA1, ATP-binding cassette long-chain fatty acid transporter PXA1 (Saccharomyces cerevisiae S288c)

Lipid-related gene in the LIPID MAPS Proteome Database (LMP007391). Gene ID 855956. UniProt P41909.

Synonyms: LPI1; PAL1; PAT2; SSH2
Alternate names: ATP-binding cassette long-chain fatty acid transporter PXA1
Function: Involved in the import of activated long-chain fatty acids from the cytosol to the peroxisomal matrix. {ECO:0000269 PubMed:8670886}.
Similarity: Belongs to the ABC transporter superfamily. ABCD family. Peroxisomal fatty acyl CoA transporter (TC 3.A.1.203) subfamily. {ECO:0000305}.
Similarity: Contains 1 ABC transmembrane type-1 domain. {ECO:0000255 PROSITE-ProRule:PRU00441}.
Similarity: Contains 1 ABC transporter domain. {ECO:0000255 PROSITE-ProRule:PRU00434}.
Subcellular Location: Peroxisome membrane; Multi-pass membrane protein.
Subunit: Forms a heterodimer with PXA2.
KEGG pathways: ABC transporters; Peroxisome
Reactome pathways: ABCA transporters in lipid homeostasis
GO function: ATPase activity, coupled to transmembrane movement of substances (IMP); ATP binding (IEA); peroxisomal fatty-acyl-CoA transporter activity (IGI)
GO process: fatty acid beta-oxidation (IGI); fatty acid transport (IMP); fatty-acyl-CoA transport (IGI); long-chain fatty acid catabolic process (IMP); peroxisomal long-chain fatty acid import (IGI); very long-chain fatty acid catabolic process (IMP)
GO component: integral component of peroxisomal membrane (IDA); peroxisome (IDA)
Domains: AAA+ ATPase domain; ABC transporter type 1, transmembrane domain; ABC transporter, conserved site; ABC_transporter-like; P-loop containing nucleoside triphosphate hydrolase; Peroxysomal long chain fatty acyl transporter